Jafri-Rice-Winslow Ventricular Model 1998 (CellML model, repository CardiacModelling/ical-model-review)

Publication: PMID 9512016

This model is known to run in both OpenCell and COR, and has been curated by Penny Noble of Oxford University. The units have been checked and they are consistent.
ABSTRACT: We construct a detailed mathematical model for Ca2+ regulation in the ventricular myocyte that includes novel descriptions of subcellular mechanisms based on recent experimental findings: 1) the Keizer-Levine model for the ryanodine receptor (RyR), which displays adaptation at elevated Ca2+; 2) a model for the L-type Ca2+ channel that inactivates by mode switching; and 3) a restricted subspace into which the RyRs and L-type Ca2+ channels empty and interact via Ca2+. We add membrane currents from the Luo-Rudy Phase II ventricular cell model to our description of Ca2+ handling to formulate a new model for ventricular action potentials and Ca2+ regulation. The model can simulate Ca2+ transients during an action potential similar to those seen experimentally. The subspace [Ca2+] rises more rapidly and reaches a higher level (10-30 microM) than the bulk myoplasmic Ca2+ (peak [Ca2+]i approximately 1 microM). Termination of sarcoplasmic reticulum (SR) Ca2+ release is predominately due to emptying of the SR, but is influenced by RyR adaptation. Because force generation is roughly proportional to peak myoplasmic Ca2+, we use [Ca2+]i in the model to explore the effects of pacing rate on force generation. The model reproduces transitions seen in force generation due to changes in pacing that cannot be simulated by previous models. Simulation of such complex phenomena requires an interplay of both RyR adaptation and the degree of SR Ca2+ loading. This model, therefore, shows improved behavior over existing models that lack detailed descriptions of subcellular Ca2+ regulatory mechanisms.
The original paper reference is cited below:
Cardiac Calcium Dynamics: The Roles of Ryanodine Receptor Adaptation and Sarcoplasmic Reticulum Load, M. Saleet Jafri, J. Jeremy Rice and Raimond L. Winslow, 1998, Biophysical Journal, 74, 1149-1168. PubMed ID: 9512016

Component membrane
  values: V = -84.1638 mV, R = 8314.5 gas constant units, T = 310 kelvin, F = 96845 faradays constant units, Cm = 0.01 uF per mm2, stim_start = 100 ms, stim_end = 10100 ms, stim_period = 500 ms, stim_duration = 1 ms, stim_amplitude = 0.516289 uA per mm2
  I_stim = {stim_amplitude if time >= stim_start and time <= stim_end and time - stim_start - floor((time - stim_start) / stim_period) * stim_period <= stim_duration; otherwise 0}
  d(V)/dtime = (I_stim - (i_Na + i_Ca_L_Ca + i_Ca_L_K + i_K + i_NaCa + i_K1 + i_Kp + i_p_Ca + i_Na_b + i_Ca_b + i_NaK + i_ns_Ca)) / Cm
Component fast_sodium_current
  values: g_Na = 0.128 mS per mm2
  i_Na = g_Na * m^3 * h * j * (V - E_Na)
  E_Na = R * T / F * ln(Nao / Nai)
Component fast_sodium_current_m_gate
  values: m = 0.0328302
  alpha_m = 0.32 * (V + 47.13) / (1 - exp((-0.1) * (V + 47.13)))
  beta_m = 0.08 * exp((-V) / 11)
  d(m)/dtime = alpha_m * (1 - m) - beta_m * m
Component fast_sodium_current_h_gate
  values: h = 0.988354
  alpha_h = {0.135 * exp((80 + V) / (-6.8)) if V < -40; otherwise 0}
  beta_h = {3.56 * exp(0.079 * V) + 310000 * exp(0.35 * V) if V < -40; otherwise 1 / (0.13 * (1 + exp((V + 10.66) / (-11.1))))}
  d(h)/dtime = alpha_h * (1 - h) - beta_h * h
Component fast_sodium_current_j_gate
  values: j = 0.99254
  alpha_j = {((-127140) * exp(0.2444 * V) - 3.474e-05 * exp((-0.04391) * V)) * (V + 37.78) / (1 + exp(0.311 * (V + 79.23))) if V < -40; otherwise 0}
  beta_j = {0.1212 * exp((-0.01052) * V) / (1 + exp((-0.1378) * (V + 40.14))) if V < -40; otherwise 0.3 * exp((-2.535e-07) * V) / (1 + exp((-0.1) * (V + 32)))}
  d(j)/dtime = alpha_j * (1 - j) - beta_j * j
Component L_type_Ca_channel
  values: P_Ca = 3.375e-05 mm per ms, P_K = 1e-09 mm per ms, i_Ca_L_Ca_half = -0.00458 uA per mm2, O = 9.84546e-21, O_Ca = 0, a = 2, b = 2, g = 2 per ms, f = 0.3 per ms, g_ = 0 per ms, f_ = 0 per ms, omega = 0.01 per ms, C0 = 0.997208, C1 = 6.38897e-05, C2 = 1.535e-09, C3 = 1.63909e-14, C4 = 6.56337e-20, C_Ca0 = 0.00272826, C_Ca1 = 6.99215e-07, C_Ca2 = 6.71989e-11, C_Ca3 = 2.87031e-15, C_Ca4 = 4.59752e-20
  i_Ca_L_Ca = i_Ca_L_Ca_max * open_prob
  open_prob = y * (O + O_Ca)
  driving_term_ghk_Ca = 4 * V * F^2 / (R * T) * (0.001 * exp(2 * V * F / (R * T)) - 0.341 * Cao) / (exp(2 * V * F / (R * T)) - 1)
  driving_term_ghk_K = V * F^2 / (R * T) * (Ki * exp(V * F / (R * T)) - Ko) / (exp(V * F / (R * T)) - 1)
  driving_term_ghk = driving_term_ghk_Ca + driving_term_ghk_K * p_k / P_Ca
  i_Ca_L_K = p_k * open_prob * driving_term_ghk_K
  i_Ca_L = P_Ca * open_prob * driving_term_ghk
  p_k = P_K / (1 + i_Ca_L_Ca_max / i_Ca_L_Ca_half)
  i_Ca_L_Ca_max = P_Ca * driving_term_ghk_Ca
  alpha = 0.4 * exp((V + 12) / 10)
  beta = 0.05 * exp((V + 12) / (-13))
  alpha_a = alpha * a
  beta_b = beta / b
  gamma = 0.1875 * Ca_SS / 1
  d(C0)/dtime = beta * C1 + omega * C_Ca0 - (4 * alpha + gamma) * C0
  d(C1)/dtime = 4 * alpha * C0 + 2 * beta * C2 + omega / b * C_Ca1 - (beta + 3 * alpha + gamma * a) * C1
  d(C2)/dtime = 3 * alpha * C1 + 3 * beta * C3 + omega / b^2 * C_Ca2 - (beta * 2 + 2 * alpha + gamma * a^2) * C2
  d(C3)/dtime = 2 * alpha * C2 + 4 * beta * C4 + omega / b^3 * C_Ca3 - (beta * 3 + alpha + gamma * a^3) * C3
  d(C4)/dtime = alpha * C3 + g * O + omega / b^4 * C_Ca4 - (beta * 4 + f + gamma * a^4) * C4
  d(O)/dtime = f * C4 - g * O
  d(C_Ca0)/dtime = beta_b * C_Ca1 + gamma * C0 - (4 * alpha_a + omega) * C_Ca0
  d(C_Ca1)/dtime = 4 * alpha_a * C_Ca0 + 2 * beta_b * C_Ca2 + gamma * a * C1 - (beta_b + 3 * alpha_a + omega / b) * C_Ca1
  d(C_Ca2)/dtime = 3 * alpha_a * C_Ca1 + 3 * beta_b * C_Ca3 + gamma * a^2 * C2 - (beta_b * 2 + 2 * alpha_a + omega / b^2) * C_Ca2
  d(C_Ca3)/dtime = 2 * alpha_a * C_Ca2 + 4 * beta_b * C_Ca4 + gamma * a^3 * C3 - (beta_b * 3 + alpha_a + omega / b^3) * C_Ca3
  d(C_Ca4)/dtime = alpha_a * C_Ca3 + g_ * O_Ca + gamma * a^4 * C4 - (beta_b * 4 + f_ + omega / b^4) * C_Ca4
  d(O_Ca)/dtime = f_ * C_Ca4 - g_ * O_Ca
Component L_type_Ca_channel_y_gate
  values: y = 0.998983
  d(y)/dtime = (y_infinity - y) / tau_y
  y_infinity = 1 / (1 + exp((V + 55) / 7.5)) + 0.1 / (1 + exp((-V + 21) / 6))
  tau_y = 20 + 600 / (1 + exp((V + 30) / 9.5))
Component time_dependent_potassium_current
  values: g_K_max = 0.001128 mS per mm2, P_NaK = 0.01833
  g_K = g_K_max * sqrt(Ko / 5.4)
  E_K = R * T / F * ln((Ko + P_NaK * Nao) / (Ki + P_NaK * Nai))
  i_K = g_K * Xi * X^2 * (V - E_K)
Component time_dependent_potassium_current_X_gate
  values: X = 0.000928836
  alpha_X = 7.19e-05 * (V + 30) / (1 - exp((-0.148) * (V + 30)))
  beta_X = 0.000131 * (V + 30) / (-1 + exp(0.0687 * (V + 30)))
  d(X)/dtime = alpha_X * (1 - X) - beta_X * X
Component time_dependent_potassium_current_Xi_gate
  Xi = 1 / (1 + exp((V - 56.26) / 32.1))
Component time_independent_potassium_current
  values: g_K1_max = 0.0075 mS per mm2
  g_K1 = g_K1_max * sqrt(Ko / 5.4)
  E_K1 = R * T / F * ln(Ko / Ki)
  i_K1 = g_K1 * K1_infinity * (V - E_K1)
Component time_independent_potassium_current_K1_gate
  alpha_K1 = 1.02 / (1 + exp(0.2385 * (V - E_K1 - 59.215)))
  beta_K1 = 0.49124 * (exp(0.08032 * (V + 5.476 - E_K1)) + exp(0.06175 * (V - (E_K1 + 594.31)))) / (1 + exp((-0.5143) * (V - E_K1 + 4.753)))
  K1_infinity = alpha_K1 / (alpha_K1 + beta_K1)
Component plateau_potassium_current
  values: g_Kp = 8.28e-05 mS per mm2
  E_Kp = E_K1
  Kp = 1 / (1 + exp((7.488 - V) / 5.98))
  i_Kp = g_Kp * Kp * (V - E_Kp)
Component Na_Ca_exchanger
  values: k_NaCa = 50 uA per mm2, K_mNa = 87.5 mM, K_mCa = 1.38 mM, k_sat = 0.1, eta = 0.35
  i_NaCa = k_NaCa * 1 / (K_mNa^3 + Nao^3) * 1 / (K_mCa + Cao) * 1 / (1 + k_sat * exp((eta - 1) * V * F / (R * T))) * (exp(eta * V * F / (R * T)) * Nai^3 * Cao - exp((eta - 1) * V * F / (R * T)) * Nao^3 * Cai)
Component sarcolemmal_calcium_pump
  values: K_mpCa = 0.0005 mM, I_pCa = 0.0115 uA per mm2
  i_p_Ca = I_pCa * Cai / (K_mpCa + Cai)
Component sodium_background_current
  values: g_Nab = 1.41e-05 mS per mm2
  E_NaN = E_Na
  i_Na_b = g_Nab * (V - E_NaN)
Component calcium_background_current
  values: g_Cab = 6.032e-05 mS per mm2
  E_CaN = R * T / (2 * F) * ln(Cao / Cai)
  i_Ca_b = g_Cab * (V - E_CaN)
Component sodium_potassium_pump
  values: I_NaK = 0.013 uA per mm2, K_mNai = 10 mM, K_mKo = 1.5 mM
  f_NaK = 1 / (1 + 0.1245 * exp((-0.1) * V * F / (R * T)) + 0.0365 * sigma * exp((-V) * F / (R * T)))
  sigma = 1 / 7 * (exp(Nao / 67.3) - 1)
  i_NaK = I_NaK * f_NaK * 1 / (1 + (K_mNai / Nai)^1.5) * Ko / (Ko + K_mKo)
Component non_specific_calcium_activated_current
  values: K_m_ns_Ca = 0.0012 mM, P_ns_Ca = 1.75e-09 mm per ms
  EnsCa = R * T / F * ln((Ko + Nao) / (Ki + Nai))
  VnsCa = V - EnsCa
  i_ns_Na = I_ns_Na * 1 / (1 + (K_m_ns_Ca / Cai)^3)
  i_ns_K = I_ns_K * 1 / (1 + (K_m_ns_Ca / Cai)^3)
  i_ns_Ca = i_ns_Na + i_ns_K
  I_ns_Na = 1 * P_ns_Ca * 1^2 * VnsCa * F^2 / (R * T) * (0.75 * Nai * exp(VnsCa * F / (R * T)) - 0.75 * Nao) / (exp(VnsCa * F / (R * T)) - 1)
  I_ns_K = 1 * P_ns_Ca * 1^2 * VnsCa * F^2 / (R * T) * (0.75 * Ki * exp(VnsCa * F / (R * T)) - 0.75 * Ko) / (exp(VnsCa * F / (R * T)) - 1)
Component calcium_subsystem
  values: Cai = 9.94893e-11 mM, Ca_SS = 0.000136058 mM, Am = 546.69 per mm, V_myo = 0.92, P_O1 = 0.00119168, P_O2 = 6.30613e-09, P_C1 = 0.762527, P_C2 = 0.236283, v1 = 1.8 per ms, v2 = 5.8e-05 per ms, v3 = 0.0018 mM per ms, nCa = 4, mCa = 3, k_a_plus = 1.215e+10 per mM4 per ms, k_a_minus = 0.1425 per ms, k_b_plus = 4.05e+07 per mM3 per ms, k_b_minus = 1.93 per ms, k_c_plus = 0.018 per ms, k_c_minus = 0.0008 per ms, k_htrpn_plus = 20 per mM per ms, k_htrpn_minus = 6.6e-05 per ms, k_ltrpn_plus = 40 per mM per ms, k_ltrpn_minus = 0.04 per ms, tau_tr = 34.48 ms, Ca_JSR = 1.17504 mM, Ca_NSR = 1.24389 mM, K_mup = 0.0005 mM, K_mCMDN = 0.00238 mM, K_mCSQN = 0.8 mM, tau_xfer = 3.125 ms, HTRPN_tot = 0.14 mM, LTRPN_tot = 0.07 mM, HTRPNCa = 0.13598 mM, LTRPNCa = 0.00635 mM, CSQN_tot = 15 mM, CMDN_tot = 0.05 mM
  V_SS = 5.828e-05 * V_myo
  V_NSR = 0.081 * V_myo
  V_JSR = 0.00464 * V_myo
  J_rel = v1 * RyR_open * (Ca_JSR - Ca_SS)
  RyR_open = P_O1 + P_O2
  d(P_C1)/dtime = (-k_a_plus) * Ca_SS^nCa * P_C1 + k_a_minus * P_O1
  d(P_O1)/dtime = k_a_plus * Ca_SS^nCa * P_C1 - (k_a_minus * P_O1 + k_b_plus * Ca_SS^mCa * P_O1 + k_c_plus * P_O1) + k_b_minus * P_O2 + k_c_minus * P_C2
  d(P_O2)/dtime = k_b_plus * Ca_SS^mCa * P_O1 - k_b_minus * P_O2
  d(P_C2)/dtime = k_c_plus * P_O1 - k_c_minus * P_C2
  J_leak = v2 * (Ca_NSR - Cai)
  J_up = v3 * Cai^2 / (K_mup^2 + Cai^2)
  J_tr = (Ca_NSR - Ca_JSR) / tau_tr
  J_xfer = (Ca_SS - Cai) / tau_xfer
  J_htrpn = k_htrpn_plus * Cai * (HTRPN_tot - HTRPNCa) - k_htrpn_minus * HTRPNCa
  J_ltrpn = k_ltrpn_plus * Cai * (LTRPN_tot - LTRPNCa) - k_ltrpn_minus * LTRPNCa
  J_trpn = J_htrpn + J_ltrpn
  d(HTRPNCa)/dtime = J_htrpn
  d(LTRPNCa)/dtime = J_ltrpn
  Bi = 1 / (1 + CMDN_tot * K_mCMDN / (K_mCMDN + Cai)^2)
  B_SS = 1 / (1 + CMDN_tot * K_mCMDN / (K_mCMDN + Ca_SS)^2)
  B_JSR = 1 / (1 + CSQN_tot * K_mCSQN / (K_mCSQN + Ca_JSR)^2)
  d(Cai)/dtime = Bi * (J_leak + J_xfer - (J_up + J_trpn + (i_Ca_b - 2 * i_NaCa + i_p_Ca) * Am / (2 * V_myo * F)))
  d(Ca_SS)/dtime = B_SS * (J_rel * V_JSR / V_SS - J_xfer * V_myo / V_SS - i_Ca_L_Ca * Am / (2 * V_SS * F))
  d(Ca_JSR)/dtime = B_JSR * (J_tr - J_rel)
  d(Ca_NSR)/dtime = (J_up - J_leak) * V_myo / V_NSR - J_tr * V_JSR / V_NSR
Component ionic_concentrations
  values: Nai = 10.2042 mM, Nao = 140 mM, Ki = 143.727 mM, Ko = 5.4 mM, Cao = 1.8 mM
  d(Nai)/dtime = (-(i_Na + i_Na_b + i_ns_Na + i_NaCa * 3 + i_NaK * 3)) * Am / (V_myo * F)
  d(Ki)/dtime = (-(i_Ca_L_K + i_K + i_K1 + i_Kp + i_ns_K + (-i_NaK) * 2)) * Am / (V_myo * F)
  d(Ko)/dtime = (i_Ca_L_K + i_K + i_K1 + i_Kp + i_ns_K + (-i_NaK) * 2) * Am / (V_myo * F)